HTR2B (5-hydroxytryptamine (serotonin) receptor 2B)
Signalling relations curated in SPIKE. Organism: Homo sapiens.

- Member of: Rhodopsin-alpha (family)
- Interacts with: MPDZ [PMID 11150294]